Organism: Bos taurus
Source: CORUM
Cell line: heart muscle
Purification: chromatography technologies; molecular sieving; cosedimentation through density gradients
Reference: PMID 12644575

Subunits (15):
- NDUFA12 (NADH:ubiquinone oxidoreductase subunit A12): NADH dehydrogenase [ubiquinone] 1 alpha subcomplex subunit 12
- NDUFA13 (NADH:ubiquinone oxidoreductase subunit A13): NADH dehydrogenase [ubiquinone] 1 alpha subcomplex subunit 13
- NDUFA2 (NADH:ubiquinone oxidoreductase subunit A2): NADH dehydrogenase [ubiquinone] 1 alpha subcomplex subunit 2
- NDUFA5 (NADH:ubiquinone oxidoreductase subunit A5): NADH dehydrogenase [ubiquinone] 1 alpha subcomplex subunit 5
- NDUFA7 (NADH:ubiquinone oxidoreductase subunit A7): NADH dehydrogenase [ubiquinone] 1 alpha subcomplex subunit 7
- NDUFB7 (NADH:ubiquinone oxidoreductase subunit B7): NADH dehydrogenase [ubiquinone] 1 beta subcomplex subunit 7
- NDUFS1 (NADH:ubiquinone oxidoreductase core subunit S1): NADH-ubiquinone oxidoreductase 75 kDa subunit, mitochondrial
- NDUFS2 (NADH:ubiquinone oxidoreductase core subunit S2): NADH dehydrogenase [ubiquinone] iron-sulfur protein 2, mitochondrial
- NDUFS3 (NADH:ubiquinone oxidoreductase core subunit S3): NADH dehydrogenase [ubiquinone] iron-sulfur protein 3, mitochondrial
- NDUFS6 (NADH:ubiquinone oxidoreductase subunit S6): NADH dehydrogenase [ubiquinone] iron-sulfur protein 6, mitochondrial
- NDUFS7 (NADH:ubiquinone oxidoreductase core subunit S7): NADH dehydrogenase [ubiquinone] iron-sulfur protein 7, mitochondrial
- NDUFS8 (NADH:ubiquinone oxidoreductase core subunit S8): NADH dehydrogenase [ubiquinone] iron-sulfur protein 8, mitochondrial
- NDUFV1 (NADH:ubiquinone oxidoreductase core subunit V1): NADH dehydrogenase [ubiquinone] flavoprotein 1, mitochondrial
- NDUFV2 (NADH:ubiquinone oxidoreductase core subunit V2): NADH dehydrogenase [ubiquinone] flavoprotein 2, mitochondrial
- NDUFV3 (NADH:ubiquinone oxidoreductase subunit V3): NADH dehydrogenase [ubiquinone] flavoprotein 3, mitochondrial

Complex: Respiratory chain complex I (subcomplex I lambda), mitochondrial
Subcomplex I lambda is a fraction of subcomplex I alpha.Complex I is the first multiprotein complex of the OXPHOS system and participates in the formation of a proton gradient across the inner mitochondrial membrane coupled to transfer of electrons from NADH to ubiquinone.
Synonyms: NADH:ubiquinone oxidoreductase (EC 1.6.5.3) subcomplex I lambda
Functions: hydrogen transport; respiratory electron transport chain; mitochondrial inner membrane; oxidative phosphorylation; aerobic respiration
